Schematic for intracellular APM components
ASTX660, an antagonist of cIAP1/2 and XIAP, increases antigen processing machinery and can enhance radiation-induced immunogenic cell death in preclinical models of head and neck cancer. Wenda Ye, et al. Oncoimmunology. 2020;9(1):1710398. PMC6959437, F5

Schematic for intracellular APM components. Antigen processing is an intracellular pathway whereby endogenous or foreign proteins are broken down into peptides by the proteasome, transported into the endoplasmic reticulin, loaded onto MHC class I, and transported to the cell surface for recognition by the adaptive immune system. Several proteases, transporters and chaperones are involved.

Candidate Homo sapiens genes, from OCR of the figure and alias matching: CD8A, CD8B, TAP1, TAP2, ABCB9
